Zymosterol biosynthesis in Gallus gallus (Chicken)

Class: Steroid biosynthesis

Sub-pathway: zymosterol from lanosterol
Step 3 of 6: Methylsterol monooxygenase 1, gene MSMO1, UniProt Q5ZLL6, EC 1.14.18.9
  4,4-dimethyl-5alpha-cholest-7-en-3beta-ol + 6 Fe(II)-[cytochrome b5] + 3 O2 + 5 H(+) = 4alpha-carboxy-4beta-methyl-5alpha-cholest-7-ene-3beta-ol + 6 Fe(III)-[cytochrome b5] + 4 H2O [RHEA:55220]
  Cofactors: Fe cation
  Location: Endoplasmic reticulum membrane; Multi-pass membrane protein
